# Poxviridae DNA polymerase processivity factor component
KEGG ortholog K21082
Symbol: A20R

## Pathways
* Viral replication (map03240)
